A lipid-related gene of Saccharomyces cerevisiae S288c (LIPID MAPS Proteome Database).

EC Number: 2.6.1.16
Catalytic Activity: L-glutamine + D-fructose 6-phosphate = L- glutamate + D-glucosamine 6-phosphate. {ECO:0000269 PubMed:15699032}.
Function: Involved in amino sugar synthesis (formation of chitin, supplies the amino sugars of asparagine-linked oligosaccharides of glycoproteins). {ECO:0000269 PubMed:15699032}.
Induction: The activity of this enzyme increases in presence of mating pheromone (transcriptional regulation).
Pathway: Nucleotide-sugar biosynthesis; UDP-N-acetyl-alpha-D- glucosamine biosynthesis; alpha-D-glucosamine 6-phosphate from D- fructose 6-phosphate: step 1/1.
Similarity: Contains 1 glutamine amidotransferase type-2 domain. {ECO:0000255 PROSITE-ProRule:PRU00609}.
Similarity: Contains 2 SIS domains. {ECO:0000255 PROSITE- ProRule:PRU00797}.
KEGG pathways: Alanine, aspartate and glutamate metabolism; Amino sugar and nucleotide sugar metabolism
Reactome pathways: Synthesis of UDP-N-acetyl-glucosamine; XBP1(S) activates chaperone genes
GO function: carbohydrate binding (IEA); glutamine-fructose-6-phosphate transaminase (isomerizing) activity (IDA)
GO process: fungal-type cell wall chitin biosynthetic process (IGI); glutamine metabolic process (IEA); UDP-N-acetylglucosamine biosynthetic process (IEA)
Domains: Class II glutamine amidotransferase domain; Glucosamine-fructose-6-phosphate aminotransferase, isomerising; Glutamine amidotransferase type 2 domain; Nucleophile aminohydrolases, N-terminal; Sugar isomerase (SIS)

Name of this entry: GFA1, glutamine--fructose-6-phosphate transaminase (isomerizing) GFA1 (Saccharomyces cerevisiae S288c).